PTGER1, prostaglandin E receptor 1 (subtype EP1), 42kDa (Homo sapiens)
============================================================

Lipid-related gene in the LIPID MAPS Proteome Database (LMP000323). Gene ID 5731. UniProt P34995.

Synonyms: EP1
Map Location: 19p13.1
Summary: The protein encoded by this gene is a member of the G protein-coupled receptor family. This protein is one of four receptors identified for prostaglandin E2 (PGE2). Through a phosphatidylinositol-calcium second messenger system, G-Q proteins mediate this receptor's activity. Knockout studies in mice suggested a role of this receptor in mediating algesia and in regulation of blood pressure. Studies in mice also suggested that this gene may mediate adrenocorticotropic hormone response to bacterial endotoxin. [provided by RefSeq, Jul 2008]
Function: Receptor for prostaglandin E2 (PGE2). The activity of this receptor is mediated by G(q) proteins which activate a phosphatidylinositol-calcium second messenger system. May play a role as an important modulator of renal function. Implicated the smooth muscle contractile response to PGE2 in various tissues.
Ptm: Phosphorylated.
Similarity: Belongs to the G-protein coupled receptor 1 family.
Subcellular Location: Cell membrane; Multi-pass membrane protein.
Tissue Specificity: Abundant in kidney. Lower level expression in lung, skeletal muscle and spleen, lowest expression in testis and not detected in liver brain and heart.
KEGG pathways: Calcium signaling pathway
Reactome pathways: Prostanoid ligand receptors
GO function: prostaglandin E receptor activity (TAS)
GO process: G-protein coupled receptor signaling pathway (TAS); response to lipopolysaccharide (IEA)
GO component: integral component of plasma membrane (TAS); plasma membrane (TAS)
Domains: G protein-coupled receptor, rhodopsin-like; GPCR, rhodopsin-like, 7TM; Prostaglandin DP receptor; Prostanoid EP1 receptor; Prostanoid receptor